# YhcF regulon

Organism: Caldicellulosiruptor saccharolyticus DSM 8903
Source: RegPrecise 3
Regulator type: Transcription factor
Size: 6 genes in 1 operons
Method: comparative genomics reconstruction; positions are relative to the first gene's start codon

Regulated operons:
- yhcF-yhcG-yhcI-yhcJ-yhcH-yhcK. Site: AGTGTATTATTTAATTAACACACT at -43 (score 6.8). Genes: yhcF (Csac_0140): Transcriptional regulator, GntR family; yhcG (Csac_0141): ABC-type multidrug transport system, ATPase component; yhcI (Csac_0142): ABC-type multidrug transport system, permease component; yhcJ (Csac_0143): Conserved membrane protein; yhcH (Csac_0144): ABC transporter, ATP-binding protein; yhcK (Csac_0145): Conserved membrane protein.

Biological process: Metabolite transport; Multidrug efflux; Multidrug resistance
Regulator family: GntR/Others
Regulator locus tag: Csac_0140
Regulog: YhcF - Thermoanaerobacterales
